# 2 Phosphatidylglycerol <=> Cardiolipin + Glycerol
KEGG reaction R07390

[Equation]
2 Phosphatidylglycerol <=> Cardiolipin + Glycerol

[Compounds]
  Glycerol (C00116, C3H8O3)
  Phosphatidylglycerol (C00344, C8H13O10PR2)
  Cardiolipin (C05980, C13H18O17P2R4)

[Substrate-product pairs]
  Glycerol / Phosphatidylglycerol (RC00017)
  Phosphatidylglycerol / Cardiolipin (RC00017)

[Pathways]
  Glycerophospholipid metabolism (map00564)
  Metabolic pathways (map01100)

[Enzymes]
  (EC 2.7.8.-)

[Orthologs]
  cardiolipin synthase A/B (clsA_B, K06131): E. coli clsB, clsA

[Cross-references]
  RHEA: 31454
